Canto-Encalada2022-FBA of simultaneous degradation of ammonia and pollutants (BioModels BIOMD0000001061): One carbon pool by folate
Organism: Nitrosomonas europaea
14 reactions and 13 genes.
The model assigns no subsystems; reactions are grouped by the KEGG pathway of their KEGG reaction, so a group may be only a fragment of its pathway.

1. Folate reductase (FOLR2), EC 1.5.1.3
   Folate + Nicotinamide adenine dinucleotide phosphate - reduced => 7,8-Dihydrofolate + Nicotinamide adenine dinucleotide phosphate  (cytosol)
   Genes: ALW85_RS02990

2. Dihydrofolate reductase (DHFR), EC 1.5.1.3
   7,8-Dihydrofolate + H+ + Nicotinamide adenine dinucleotide phosphate - reduced <=> Nicotinamide adenine dinucleotide phosphate + 5,6,7,8-Tetrahydrofolate  (cytosol)
   Genes: ALW85_RS02990

3. Phosphoribosylaminoimidazolecarboxamide formyltransferase (AICART), EC 2.1.2.3
   10-Formyltetrahydrofolate + 5-Amino-1-(5-Phospho-D-ribosyl)imidazole-4-carboxamide <=> 5-Formamido-1-(5-phospho-D-ribosyl)imidazole-4-carboxamide + 5,6,7,8-Tetrahydrofolate  (cytosol)
   Genes: ALW85_RS04580

4. Formate-tetrahydrofolate ligase (FTHFLi), EC 6.3.4.3
   ATP + Formate + 5,6,7,8-Tetrahydrofolate => 10-Formyltetrahydrofolate + ADP + Phosphate  (cytosol)
   Genes: ALW85_RS01910

5. Phosphoribosylglycinamide formyltransferase (GARFT), EC 2.1.2.2
   10-Formyltetrahydrofolate + N1-(5-Phospho-D-ribosyl)glycinamide <=> N2-Formyl-N1-(5-phospho-D-ribosyl)glycinamide + H+ + 5,6,7,8-Tetrahydrofolate  (cytosol)
   Genes: ALW85_RS00485

6. Glycine cleavage complex (GCCb), EC 2.1.2.10
   S Aminomethyldihydrolipoylprotein + 5,6,7,8-Tetrahydrofolate => Dihydrolipolprotein + 5,10-Methylenetetrahydrofolate + Ammonium  (cytosol)
   Genes: ALW85_RS03200 and ALW85_RS03205

7. Glycine hydroxymethyltransferase, reversible (GHMT2r), EC 2.1.2.1
   L-Serine + 5,6,7,8-Tetrahydrofolate <=> Glycine + H2O + 5,10-Methylenetetrahydrofolate  (cytosol)
   Genes: ALW85_RS07500

8. Methylenetetrahydrofolate dehydrogenase (NADP) (MTHFD), EC 1.5.1.5
   5,10-Methylenetetrahydrofolate + Nicotinamide adenine dinucleotide phosphate <=> 5,10-Methenyltetrahydrofolate + Nicotinamide adenine dinucleotide phosphate - reduced  (cytosol)
   Genes: ALW85_RS01910

9. Methenyltetrahydrofolate cyclohydrolase (MTHFC), EC 1.5.1.15, 3.5.4.9
   H2O + 5,10-Methenyltetrahydrofolate <=> 10-Formyltetrahydrofolate + H+  (cytosol)
   Genes: ALW85_RS01910

10. Methionyl-tRNA formyltransferase (FMETTRS), EC 2.1.2.9
   10-Formyltetrahydrofolate + L-Methionyl-tRNA (Met) => H+ + 5,6,7,8-Tetrahydrofolate + N-Formylmethionyl-tRNA  (cytosol)
   Genes: ALW85_RS10255 or ALW85_RS11335

11. Tetrahydrofolate aminomethyltransferase (THFAT), EC 2.1.2.10
   H2O + 5,10-Methenyltetrahydrofolate => H+ + 5-Formyltetrahydrofolate  (cytosol)
   Genes: ALW85_RS03190

12. Thymidylate synthase (TMDS), EC 2.1.1.45
   DUMP + 5,10-Methylenetetrahydrofolate => 7,8-Dihydrofolate + DTMP  (cytosol)
   Genes: ALW85_RS02995

13. 5,10-methylenetetrahydrofolate reductase (NADH) (MTHFR2), EC 1.5.1.20
   2 H+ + 5,10-Methylenetetrahydrofolate + Nicotinamide adenine dinucleotide - reduced => 5-Methyltetrahydrofolate + Nicotinamide adenine dinucleotide  (cytosol)
   Genes: ALW85_RS03460

14. Methionine synthase (METS), EC 2.1.1.13
   5-Methyltetrahydrofolate + L-Homocysteine => H+ + L-Methionine + 5,6,7,8-Tetrahydrofolate  (cytosol)
   Genes: ALW85_RS08475